The Glycophorin (GPh) Family (TC 8.A.168)
=========================================

Transporter Classification Database family. Class 8: Accessory Factors Involved in Transport; subclass 8.A: Auxiliary transport proteins. 4 transport systems.

8.A.168.1.1  Glycophorin A (GYPA or GPA) of 150 aas and 2 TMSs, one N-terminal and one near the C-terminus of the protein. Red blood cell sialoglycoproteins (glycophorins) play an important role in invasion by Plasmodium falciparum (Pasvol et al. 1992), but they also regulate the activities of several transport systems (see GP family description and Takakuwa 2001). GpA dimerization has been measured using molecular dynamics-based approaches that agree with experiments, and this allows the protein-protein binding affinities in membranes (Blazhynska et al. 2023).
  Example: GPA of Homo sapiens
  Protein: GYPA (P02724) - Glycophorin-A - Homo sapiens (Human) - 1 TMS - Cell membrane / Single-pass type I membrane protein

8.A.168.1.2  Glycophorin-A, GPA, isoform X1 of 230 aas and 2 TMSs, N- and C-terminal.
  Example: GPA of Sarcophilus harrisii
  Protein: XP_031799607.1 - glycophorin-A isoform X1 - Sarcophilus harrisii - 1 TMS

8.A.168.1.3  Glycophorin A, GPA, of 171 aas and 1 C-terminal TMS. It may be N-terminally truncated.
  Example: GPA of Meriones unguiculatus (Mongolian gerbil)
  Protein: XP_021491309.1 - glycophorin-A - Meriones unguiculatus - 1 TMS

8.A.168.1.4  Glycophorin B, GPB, of 82 aas and 1 C-terminal TMS. (may be N-terminally truncated).
  Example: GPB of Homo sapiens
  Protein: XP_011530207.1 - glycophorin-B isoform X3 - Homo sapiens - 1 TMS